ERa inactivation alters mitochondrial functions and insulin signalling in skeletal muscle and leads to insulin resistance and metabolic syndrome
Adverse outcome pathway 497, AOP-Wiki. Short name: ERa inactivation leads to insulin resistance in skeletal muscle and metabolic syndrome

Abstract:
Estrogens are not only important in the development and functions of the reproductive system, but also play a role in metabolic functions and insulin sensitivity. Thus, before menopause, women display higher insulin sensitivity and lower propensity to develop metabolic dysfunction-related diseases such as insulin resistance, type 2 diabetes, cancers and cardiovascular diseases than men but, after menopause, incidence of these diseases is similar in both sex [1]. In parallel, hormone replacement therapy has positive effects on insulin resistance [2]. Similarly, men with a mutation in the aromatase gene, who don’t have circulating estrogen, develop insulin resistance that can be reversed by estrogen therapy [3].
Skeletal muscle is known to play a central role in the development of insulin resistance (IR). Due to the important mass of skeletal muscle (30 to 40% of total body mass), any defect in glucose entry into the muscle cells, caused by muscle IR, significantly affects whole body glucose disposition. Subsequently, IR in skeletal muscle favors hyperglycemia and increase the risk of type 2 diabetes [4]. The importance of estrogens and their effects mediated through ERa in insulin resistance was suggested by whole body ERa knock-out (KO) and muscle-specific ERa KO mice that are obese and insulin resistant [5,6]. A negative association between muscle ERa expression and fat mass or insulinemia is observed in women and in genetically obese mice emphasizing the importance of muscle ERa signaling in insulin sensitivity [6]. Thus, the alterations resulting from reduced muscle ERa activity is important to consider to better understand mechanisms leading to muscle insulin resistance.
Decreased mitochondrial oxidative capacity, increased production of reactive oxygen species and impaired insulin signaling should be considered as they are known to be key features of insulin-resistant muscle [7] and are also present in ERa KO mice [5,6].
Thus, the AOP that we propose here links the inactivation of ERa in skeletal muscle to one of the hallmarks of the metabolic syndrome that is insulin resistance taking account the following events “decreased mitochondrial fatty acid oxidation”, “increased reactive oxygen species”, “mitochondrial dysfunction”, “increased oxidative stress” and “impaired insulin signaling”.

Events in order:
1. Molecular initiating event: Estrogen receptor alpha inactivation [molecular level]
2. Key event: Decrease, Fatty acid beta-oxidation [cellular level]
3. Key event: Increase, Reactive oxygen species [cellular level]
4. Key event: Increase, Oxidative Stress [molecular level]
5. Key event: Increase, Mitochondrial dysfunction [cellular level]
6. Key event: Impaired insulin signaling [cellular level]
7. Adverse outcome: Increase, Insulin resistance [organ level]
8. Adverse outcome: Metabolic syndrome [population level]

Causal links:
- Estrogen receptor alpha inactivation -> Decrease, Fatty acid beta-oxidation (adjacent, evidence high)
- Estrogen receptor alpha inactivation -> Increase, Reactive oxygen species (adjacent, evidence high)
- Decrease, Fatty acid beta-oxidation -> Increase, Mitochondrial dysfunction (adjacent, evidence high)
- Increase, Reactive oxygen species -> Increase, Oxidative Stress (adjacent, evidence high)
- Increase, Oxidative Stress -> Impaired insulin signaling (adjacent, evidence high)
- Increase, Oxidative Stress -> Increase, Mitochondrial dysfunction (adjacent, evidence high)
- Increase, Mitochondrial dysfunction -> Impaired insulin signaling (adjacent, evidence moderate)
- Impaired insulin signaling -> Increase, Insulin resistance (adjacent, evidence high)
- Increase, Insulin resistance -> Metabolic syndrome (adjacent, evidence high)

Regulatory relevance (Increase, Insulin resistance):
There are currently no examples of IR being used in a regulatory role.

Known modulating factors:
Modulating Factor (MF) | Influence or Outcome | KER(s) involved
| |

References:
[1] M.C. Carr, The emergence of the metabolic syndrome with menopause, J Clin Endocrinol Metab. 88 (2003) 2404–2411. https://doi.org/10.1210/jc.2003-030242.
[2] F. Mauvais-Jarvis, J.E. Manson, J.C. Stevenson, V.A. Fonseca, Menopausal Hormone Therapy and Type 2 Diabetes Prevention: Evidence, Mechanisms, and Clinical Implications, Endocr Rev. 38 (2017) 173–188. https://doi.org/10.1210/er.2016-1146.
[3] V. Rochira, B. Madeo, L. Zirilli, G. Caffagni, L. Maffei, C. Carani, Oestradiol replacement treatment and glucose homeostasis in two men with congenital aromatase deficiency: evidence for a role of oestradiol and sex steroids imbalance on insulin sensitivity in men, Diabet Med. 24 (2007) 1491–1495. https://doi.org/10.1111/j.1464-5491.2007.02304.x.
[4] R.A. DeFronzo, D. Tripathy, Skeletal muscle insulin resistance is the primary defect in type 2 diabetes, Diabetes Care. 32 Suppl 2 (2009) S157-163. https://doi.org/10.2337/dc09-S302.
[5] V. Ribas, M.T.A. Nguyen, D.C. Henstridge, A.-K. Nguyen, S.W. Beaven, M.J. Watt, A.L. Hevener, Impaired oxidative metabolism and inflammation are associated with insulin resistance in ERalpha-deficient mice, Am J Physiol Endocrinol Metab. 298 (2010) E304-319. https://doi.org/10.1152/ajpendo.00504.2009.
[6] V. Ribas, B.G. Drew, Z. Zhou, J. Phun, N.Y. Kalajian, T. Soleymani, P. Daraei, K. Widjaja, J. Wanagat, T.Q. de Aguiar Vallim, A.H. Fluitt, S. Bensinger, T. Le, C. Radu, J.P. Whitelegge, S.W. Beaven, P. Tontonoz, A.J. Lusis, B.W. Parks, L. Vergnes, K. Reue, H. Singh, J.C. Bopassa, L. Toro, E. Stefani, M.J. Watt, S. Schenk, T. Akerstrom, M. Kelly, B.K. Pedersen, S.C. Hewitt, K.S. Korach, A.L. Hevener, Skeletal muscle action of estrogen receptor α is critical for the maintenance of mitochondrial function and metabolic homeostasis in females, Sci Transl Med. 8 (2016) 334ra54. https://doi.org/10.1126/scitranslmed.aad3815.
[7] S. Di Meo, S. Iossa, P. Venditti, Skeletal muscle insulin resistance: role of mitochondria and other ROS sources, J Endocrinol. 233 (2017) R15–R42. https://doi.org/10.1530/JOE-16-0598.